# class a rhodopsin orphan
Organism: Homo sapiens
Source: GPCRdb, functional category of intercellular communication
Parent category: receptor

Members (80):
GPR101, GPR12, GPR132, GPR135, GPR139, GPR141, GPR142, GPR146, GPR148, GPR149, GPR15, GPR150, GPR151, GPR152, GPR153, GPR160, GPR161, GPR162, GPR17, GPR171, GPR173, GPR174, GPR176, GPR182, GPR183, GPR19, GPR20, GPR21, GPR22, GPR25, GPR26, GPR27, GPR3, GPR31, GPR32, GPR33, GPR34, GPR35, GPR37, GPR37L1, GPR39, GPR4, GPR45, GPR50, GPR52, GPR6, GPR61, GPR62, GPR63, GPR65
GPR68, GPR75, GPR78, GPR82, GPR83, GPR84, GPR85, GPR87, GPR88, LGR4, LGR5, LGR6, MAS1, MAS1L, MRGPRD, MRGPRE, MRGPRF, MRGPRG, MRGPRX1, MRGPRX2, MRGPRX3, MRGPRX4, P2RY10, P2RY8, TAAR2, TAAR3P, TAAR5, TAAR6, TAAR8, TAAR9